Participants:
- spermine [spermine(4+)] (outside): CHEBI:45725; formula C10H30N4, charge 4; SMILES [NH3+]CCC[NH2+]CCCC[NH2+]CCC[NH3+]
- ATP [ATP(4−)]: CHEBI:30616; formula C10H12N5O13P3, charge -4; SMILES Nc1ncnc2c1ncn2[C@@H]1O[C@H](COP(=O)([O-])OP(=O)([O-])OP(=O)([O-])[O-])[C@@H](O)[C@H]1O
- H2O [water]: CHEBI:15377; formula H2O, charge 0; SMILES O
- spermine [spermine(4+)] (inside): CHEBI:45725; formula C10H30N4, charge 4; SMILES [NH3+]CCC[NH2+]CCCC[NH2+]CCC[NH3+]
- ADP [ADP(3−)]: CHEBI:456216; formula C10H12N5O10P2, charge -3; SMILES Nc1ncnc2c1ncn2[C@@H]1O[C@H](COP(=O)([O-])OP(=O)([O-])[O-])[C@@H](O)[C@H]1O
- phosphate [hydrogenphosphate]: CHEBI:43474; formula HO4P, charge -2; SMILES O=P([O-])([O-])O
- H(+) [hydron]: CHEBI:15378; formula H, charge 1; SMILES [H+]
Reaction SMILES (left to right): [NH3+]CCC[NH2+]CCCC[NH2+]CCC[NH3+].NC1=NC=NC2=C1N=CN2[C@@H]1O[C@H](COP(=O)([O-])OP(=O)([O-])OP(=O)([O-])[O-])[C@@H](O)[C@H]1O.[H]O[H]>>[NH3+]CCC[NH2+]CCCC[NH2+]CCC[NH3+].NC1=NC=NC2=C1N=CN2[C@@H]1O[C@H](COP(=O)([O-])OP(=O)([O-])[O-])[C@@H](O)[C@H]1O.O=P([O-])([O-])O.[H+]
Status: approved, transport across a membrane, chemically balanced.

Enzymes curated in Swiss-Prot (5 proteins, 3 organisms):
- Homo sapiens (Human): ATP13A4, Probable cation-transporting ATPase 13A4 (Q4VNC1; curator inference; PMID:37371498); ATP13A2, Polyamine-transporting ATPase 13A2 (Q9NQ11; experimental; PMID:31996848)
- Gallus gallus (Chicken): ATP13A4, Probable cation-transporting ATPase 13A4 (Q5ZKB7; by similarity)
- Mus musculus (Mouse): Atp13a4, Probable cation-transporting ATPase 13A4 (Q5XF90; by similarity); Atp13a2, Polyamine-transporting ATPase 13A2 (Q9CTG6; by similarity)

Literature: PMID:31996848

These participants make up RHEA:63368: spermine(out) + ATP + H2O = spermine(in) + ADP + phosphate + H(+)
